Organism: Plasmodium falciparum 3D7
Source: Malaria Parasite Metabolic Pathways (MPMP)

Roles in the map and the genes that fill them:
- 6-pyruvoyltetrahydro-pterin synthase: PF3D7_0628000 (6-pyruvoyltetrahydropterin synthase)
- Alkaline phosphatase: PF3D7_1226100 (haloacid dehalogenase-like hydrolase, putative)
- Aminodeoxychorismate lyase: PF3D7_1458400 (aminodeoxychorismate lyase)
- Aminodeoxychorismate synthase: PF3D7_0922400 (para-aminobenzoic acid synthetase)
- Dihydrofolate reductase: PF3D7_0417200 (bifunctional dihydrofolate reductase-thymidylate synthase)
- Dihydrofolate synthase: PF3D7_1324800 (dihydrofolate synthase/folylpolyglutamate synthase)
- Dihydropteroate synthase: PF3D7_0810800 (hydroxymethyldihydropterin pyrophosphokinase-dihydropteroate synthase)
- GTP cyclohydrolase: PF3D7_1224000 (GTP cyclohydrolase I)
- Hydroxymethyldihydropteridine pyrophosphokinase: PF3D7_0810800 (hydroxymethyldihydropterin pyrophosphokinase-dihydropteroate synthase)
- Methenyltetrahydrofolate cyclohydrolase: PF3D7_0630700 (bifunctional methylenetetrahydrofolate dehydrogenase/cyclohydrolase, putative)
- Methionyl-tRNA formyltransferase: PF3D7_1313200 (methionyl-tRNA formyltransferase, putative)
- Methylenetetrahydrofolate dehydrogenase: PF3D7_0630700 (bifunctional methylenetetrahydrofolate dehydrogenase/cyclohydrolase, putative)
- Serine hydroxymethyltransferase: PF3D7_1235600 (serine hydroxymethyltransferase)
- serine hydroxymethyltransferase: PF3D7_1456100
- Tetrahydrofolylpolyglutamate synthase: PF3D7_1324800 (dihydrofolate synthase/folylpolyglutamate synthase)
- Thymidylate synthase: PF3D7_0417200 (bifunctional dihydrofolate reductase-thymidylate synthase)

The pathway described above is: Folate biosynthesis

Category: Biochemistry > Cofactors & Other Substances
